Rbms3 (MGI:MGI:2444477)
Organism: Mus musculus
Type: Gene Ontology causal activity model

Annotated activities:
- Rbms3 has mRNA 3'-UTR binding [direct assay: PMID 22372950]
- Rbms3 acts causally upstream of or within positive regulation of translation [direct assay: PMID 22372950]